2-amino-4-(4'-hydroxyphenyl)-1,1,3-tricyanobuta-1,3-diene
Rattus norvegicus, Comparative Toxicogenomics Database, MeSH C501731

Effects on cell and tissue processes:
- 2-amino-4-(4'-hydroxyphenyl)-1,1,3-tricyanobuta-1,3-diene inhibits the reaction [[Sodium Chloride deficiency results in increased hypotonic response] which results in increased secretion of Taurine], in Hippocampus (PMID 11512036)
